Organism: Bacillus cereus (strain ATCC 10987 / NRS 248)

Sub-pathway: L-seryl-tRNA(Sec) from L-serine and tRNA(Sec)
Step 1 of 1: Serine--tRNA ligase, gene serS (BCE_0013), UniProt Q73FJ3, EC 6.1.1.11
  tRNA(Ser) + L-serine + ATP = L-seryl-tRNA(Ser) + AMP + diphosphate + H(+) [RHEA:12292]
  tRNA(Sec) + L-serine + ATP = L-seryl-tRNA(Sec) + AMP + diphosphate + H(+) [RHEA:42580]
  Location: Cytoplasm
  Function: Catalyzes the attachment of serine to tRNA(Ser). Is also able to aminoacylate tRNA(Sec) with serine, to form the misacylated tRNA L-seryl-tRNA(Sec), which will be further converted into selenocysteinyl-tRNA(Sec).
  Evidence for the pathway: by sequence model

Pathway: selenocysteinyl-tRNA(Sec) biosynthesis (aminoacyl-trna biosynthesis) in Bacillus cereus (strain ATCC 10987 / NRS 248).
